Canonical Ihh/PTHrP and Notch signaling pathways
Recent Insights into the Contribution of the Changing Hypertrophic Chondrocyte Phenotype in the Development and Progression of Osteoarthritis. Ellen G. J. Ripmeester, et al. Front Bioeng Biotechnol. 2018;6:18. PMC5867295, F3

Overview of the canonical Ihh/PTHrP and Notch signaling pathways and newly acquired insights into their relation to the development of the osteoarthritic (OA) chondrocyte hypertrophic phenotype. The canonical pathway was updated with recent insights in the role of Ihh/PTHrP and Notch signaling in the hypertrophic switch occuring during OA development. In green pro-chondrogenic relations are shown, while pro-hypertrophic relations are depicted in red.

Text mining of the figure suggests these Homo sapiens genes: SIK3, IHH, PTCH1, SMO, EZH2, GLI2, GLI3, GLI1, ATF4, COL10A1, HES1, MMP13, VEGFA, RUNX2, COL2A1, ADAMTS5
